GSDMA: pathway-derived functional interactions
Reactome functional interaction network. Organism: Homo sapiens.

- GSDMA is acted on by [expression control] BCL3.